A drug

[Properties]
  Source: Hibiscus syriacus

[Efficacy]
  Antidote, Antipruritic, Antipyretic, Diuretic

This drug is Hibiscus syriacus bark.
KEGG drug D09251

[Classification]
  Classification of Japanese OTC drugs > Agents for integumentary system > 58 Ringworm drugs
  Risk category of Japanese OTC drugs > Third-class OTC drugs > Crude drugs > Hibiscus syriacus bark
  Crude drugs > Dicot plants: rosids > Malvaceae (mallow family)

[Comment]
  Malvaceae (mallow family) Hibiscus syriacus bark

[Cross-references]
  PubChem: 96025931
